# LMAN1
Organism: Homo sapiens
Protein name: Protein ERGIC-53

Receptors in cell-cell communication lists:
1. MCFD2 (Multiple coagulation factor deficiency protein 2): listed by CellTalkDB, LIANA consensus; PMID 20138881